MNXR104716: triaminopyrimidine triphosphate phosphorilase

Reaction: 2,5-diamino-6-hydroxy-4-(5-phosphoribosylamino)-pyrimidine + diphosphate = triaminopyrimidine triphosphate + H2O
Not balanced or not checked.
Compounds:
- 2,5-diamino-6-hydroxy-4-(5-phosphoribosylamino)-pyrimidine (MNXM1103734; chebi:58614), C9H14N5O8P, charge -2, SMILES NC1=NC(O)=C(N)C(N[C@@H]2O[C@H](COP(=O)([O-])[O-])[C@@H](O)[C@H]2O)=N1
- diphosphate (MNXM11; chebi:33019), HO7P2, charge -3, SMILES [H]OP(=O)([O-])OP(=O)([O-])[O-]
- triaminopyrimidine triphosphate (named as in the source reaction)
- H2O (WATER; mnx:WATER), H2O, charge 0, SMILES [H]O[H]

The same reaction in each source database:
- BiGG TAPTPP: H+ + Diphosphate + 2 5 Diamino 6 hydroxy 4  5  phosphoribosylamino  pyrimidine C9H14N5O8P = H2O H2O + Triaminopyrimidine triphosphate
- ModelSEED rxn10606 (triaminopyrimidine triphosphate phosphorilase; TAPTPP): H2O + triaminopyrimidine triphosphate = PPi + H+ + 2,5-Diamino-6-(5'-phosphoribosylamino)-4-pyrimidineone
